# hsa-miR-326

Organism: Homo sapiens
Source: miRTarBase
Content: experimentally tested microRNA to target interactions; genes are those of the organism named

Repressed targets with strong evidence (24):
- NOTCH1 (notch receptor 1): Western blot, Luciferase reporter assay (site UGCCAGGGCCGACCCAGAGG, GGAGAAGCUGCAUCCAGAGG); PMID 19955368
- PKM (pyruvate kinase M1/2): Luciferase reporter assay, qRT-PCR, Western blot (site CTAGTGGGACAGCCCAGAG, AAAAATGGATGCCCAGAGG); PMID 20667897
- SMAD5 (SMAD family member 5): Luciferase reporter assay, Western blotting, qRT-PCR, Immunoprecipitaion (IP), in vitro cullelar assays, in vivo gain/loss-of-function experiments (site AGUAAUCUCAGGUCUCCCAGAGC); PMID 37303938
- ADGRG2 (adhesion G protein-coupled receptor G2): Luciferase reporter assay, Western blotting, qRT-PCR (site GCUUCUCAAAUCCCCAGAGC); PMID 38069309
- NOTCH2 (notch receptor 2): Western blot, Luciferase reporter assay (site CACAUUUAUGUACCCAGAGG, CUGGAGCCAGCUUCUAGAGG); PMID 19955368
- FGF1 (fibroblast growth factor 1): Immunohistochemistry, Luciferase reporter assay, qRT-PCR, Western blot (site GCCCAGAG); PMID 26183397
- PRDM16 (PR/SET domain 16): Luciferase reporter assay, qRT-PCR, In situ hybridization; PMID 33517886
- HIPK3 (homeodomain interacting protein kinase 3): Luciferase reporter assay, Western blotting, Immunoprecipitaion (IP), Immunohistochemistry (IHC), qRT-PCR, Flow cytometry; PMID 34135597
- HOTAIR (HOX transcript antisense RNA): Immunohistochemistry, Luciferase reporter assay, qRT-PCR, Western blot (site GCCCAGAG); Immunohistochemistry, Luciferase reporter assay, qRT-PCR, Western blot; PMID 26183397, 31995261
- ZEB1 (zinc finger E-box binding homeobox 1): Luciferase reporter assay, Western blotting, qRT-PCR, Flow cytometry (site CUGUGAAGGUGUACCAGAGG); PMID 33913391
- FSCN1 (fascin actin-bundling protein 1): Luciferase reporter assay, qRT-PCR, Western blot (site 5'UUUCAAACUGGAAACCCCAGAGA3'); Luciferase reporter assay, Western blotting, qRT-PCR, In situ hybridization (site TCAAACTGGAAACCCCAGAGA); PMID 26359764, 32493389
- SMO (smoothened, frizzled class receptor): Luciferase reporter assay, Western blot; Luciferase reporter assay, Western blot (site CUAGGAUCCCGUCUUCCAGAGAA); Western blot (site CUAGGAUCCCGUCUUCCAGAGAA, CUACCUUCCCGUCUUGGUCUCAA); Immunofluorescence, qRT-PCR, Luciferase reporter assay, Western blot (site CCCAGAG); PMID 20216554, 18756266, 23341351, 25173582
- NFIB (nuclear factor I B): Luciferase reporter assay, Western blotting, qRT-PCR, Immunohistochemistry (IHC), Immunofluorescence, Immunocytochemistry (ICC) (site AACCAGAGC//AGUUGGUUUCCAGAGC); PMID 37950757
- SP1 (Sp1 transcription factor): Luciferase reporter assay, qRT-PCR, Western blot; PMID 27460077
- CD274 (CD274 molecule): Luciferase reporter assay, qRT-PCR; PMID 24577056
- ETV4 (ETS variant transcription factor 4): Luciferase reporter assay, Western blotting (site CAAGAAGGAGCCCCAGAGU); PMID 33760216
- ITGA5 (integrin subunit alpha 5): Luciferase reporter assay, Western blotting, RNA-seq, qRT-PCR; PMID 32814879
- TFF1 (trefoil factor 1): Luciferase reporter assay, Western blotting, Immunoprecipitaion (IP), qRT-PCR, In situ hybridization; PMID 31961997
- MSH3 (mutS homolog 3): Luciferase reporter assay, Microarray, qRT-PCR, Western blot; PMID 19883630
- NOB1 (NIN1 (RPN12) binding protein 1 homolog): Luciferase reporter assay (site UACUUGAGCUGUGUGCCCAGAGA, UACUUGAGCUGUGUGAAAAGAGA); Luciferase reporter assay, qRT-PCR, Western blot (site UACUUGAGCUGUGUGCCCAGAGA); PMID 23869222, 27733214
- CD9 (CD9 molecule): Western blot;qRT-PCR; PMID 19883630
- BCL2L1 (BCL2 like 1): Luciferase reporter assay, qRT-PCR, Western blot; PMID 25875481
- GLI1 (GLI family zinc finger 1): Luciferase reporter assay; PMID 18756266
- HNRNPA2B1 (heterogeneous nuclear ribonucleoprotein A2/B1): Luciferase reporter assay, Western blotting, qRT-PCR (site AUGGCAGAAGACACCAGAGC); PMID 33907581

Weak evidence from CLASH, PMID 23622248 (41):
ABCF2, ACTB, ACTG1, AGO1, ARRDC1, ASXL2, ATXN2L, CCDC12, CIZ1, CSDE1, DCAF7, DYNLT1, ERBB2, ERLIN2, FASN, GRK6, HNRNPUL2, HSPA1B, INPPL1, JMJD1C, KIAA1671, KPNA2, MAT2A, MAZ, NKRF,
PAQR8, PBX2, PDHA1, PIGA, PLA2G4F, PSD3, PTPA, RPP14, SRRM1, THRAP3, UCK1, VKORC1, VPS13C, XRCC6, ZNF689, ZNF746

Weak evidence from HITS-CLIP, PMID 19536157 (9):
- F9 (coagulation factor IX)
- FAM193A (family with sequence similarity 193 member A)
- GYS1 (glycogen synthase 1)
- LSM10 (LSM10, U7 small nuclear RNA associated)
- NUP98 (nucleoporin 98 and 96 precursor)
- PDE1B (phosphodiesterase 1B)
- RPTN (repetin)
- STUM (stum, mechanosensory transduction mediator homolog)
- ZNF154 (zinc finger protein 154)

Weak evidence from HITS-CLIP, PMID 23313552 (4):
EPG5, HNRNPA1, HNRNPA1L2, NAA30

Weak evidence from HITS-CLIP, PMID 23824327 (27):
- SSBP2 (single stranded DNA binding protein 2)
- KLK2 (kallikrein related peptidase 2)
- C8orf17 (chromosome 8 putative open reading frame 17)
- TRPC4AP (transient receptor potential cation channel subfamily C member 4 associated protein)
- FAM167B (family with sequence similarity 167 member B)
- POPDC1 (popeye domain cAMP effector 1)
- GDE1 (glycerophosphodiester phosphodiesterase 1)
- C1R (complement C1r)
- EPHB3 (EPH receptor B3)
- BMP7 (bone morphogenetic protein 7)
- MAGEB4 (MAGE family member B4)
- GRWD1 (glutamate rich WD repeat containing 1)
- FAM216B (family with sequence similarity 216 member B)
- MED18 (mediator complex subunit 18)
- A4GALT (alpha 1,4-galactosyltransferase (P1PK blood group))
- HOOK3 (hook microtubule tethering protein 3)
- GOSR2 (golgi SNAP receptor complex member 2)
- SLC27A4 (solute carrier family 27 member 4)
- MOCS3 (molybdenum cofactor synthesis 3)
- METTL27 (methyltransferase like 27)
- MACF1 (microtubule actin crosslinking factor 1)
- PDE3A (phosphodiesterase 3A)
- ULBP3 (UL16 binding protein 3)
- FBXL16 (F-box and leucine rich repeat protein 16)
- SYNRG (synergin gamma)
- ACAP2 (ArfGAP with coiled-coil, ankyrin repeat and PH domains 2)
- MTHFD2 (methylenetetrahydrofolate dehydrogenase (NADP+ dependent) 2, methenyltetrahydrofolate cyclohydrolase)

Weak evidence from HITS-CLIP, PMID 27418678 (2):
- FPR1 (formyl peptide receptor 1)
- SEZ6 (seizure related 6 homolog)

Weak evidence from HITS-CLIP, PMID 28735896 (3):
MYH15, BCAS3, ANXA6

Weak evidence from PAR-CLIP, PMID 21572407 (3):
AKT1 PHF8 SPTLC1

Weak evidence from PAR-CLIP, PMID 22012620 (6):
- PEX5L (peroxisomal biogenesis factor 5 like)
- RBM47 (RNA binding motif protein 47)
- PATZ1 (POZ/BTB and AT hook containing zinc finger 1)
- AR (androgen receptor)
- SORCS2 (sortilin related VPS10 domain containing receptor 2)
- CALHM5 (calcium homeostasis modulator family member 5)

Weak evidence from PAR-CLIP, PMID 22100165 (3):
IHH, POFUT1, ZNRF2

Weak evidence from PAR-CLIP, PMID 22291592 (1):
BCL11B

Weak evidence from PAR-CLIP, PMID 23446348 (5):
- ZNF772 (zinc finger protein 772)
- ZNF394 (zinc finger protein 394)
- ARL5B (ARF like GTPase 5B)
- TOMM5 (translocase of outer mitochondrial membrane 5)
- RTL8A (retrotransposon Gag like 8A)

Weak evidence from PAR-CLIP, PMID 23592263 (8):
ABCC6 CCND1 CNNM4 DHX40 SF3B3 SLC47A1 TBL1XR1 UBE4A

Weak evidence from PAR-CLIP, PMID 24398324 (2):
KRAS, USH1G

Weak evidence from PAR-CLIP, PMID 26701625 (10):
HMGA2, MAFK, CLU, RBM20, PCGF3, HLA-C, CASTOR2, DAB2IP, CTSA, NF2
